Organism: Dechloromonas aromatica (strain RCB)

Member: tRNA (guanine-N(7)-)-methyltransferase, gene trmB (Daro_3860), UniProt Q478Z3, EC 2.1.1.33
  guanosine(46) in tRNA + S-adenosyl-L-methionine = N(7)-methylguanosine(46) in tRNA + S-adenosyl-L-homocysteine [RHEA:42708]
  Evidence for the pathway: by sequence model

Pathway: N(7)-methylguanine-tRNA biosynthesis (trna modification) in Dechloromonas aromatica (strain RCB).
